Mutation-caused aberrant Abeta to 26S proteasome-mediated protein degradation
KEGG network element N01060, Homo sapiens
Type: Variant

Definition:
APP* -> Abeta -| 26S

Steps:
1. APP* leads to Abeta (Amyloid beta protein 42, Amyloid beta protein 40).
2. Abeta inhibits 26S (PSMA6+PSMA2+PSMA4+PSMA7+PSMA8+PSMA5+PSMA1+PSMA3+PSMB6+PSMB7+PSMB3+PSMB2+PSMB5+PSMB1+PSMB4+PSMC2+PSMC1+PSMC4+PSMC6+PSMC3+PSMC5+PSMD2+PSMD1+PSMD3+PSMD9+PSMD12+PSMD11+PSMD6+PSMD7+PSMD13+PSMD4+PSMD14+PSMD8+ADRM1+SEM1).

Variants:
  351v1 (APP*)  APP mutation

Metabolites:
  Beta-amyloid protein 42 (C16515)
  Beta-amyloid protein 40 (C16514)

Genes:
  APP; amyloid beta precursor protein (GeneID 351)
  PSMA6; proteasome 20S subunit alpha 6 (GeneID 5687)
  PSMA2; proteasome 20S subunit alpha 2 (GeneID 5683)
  PSMA4; proteasome 20S subunit alpha 4 (GeneID 5685)
  PSMA7; proteasome 20S subunit alpha 7 (GeneID 5688)
  PSMA8; proteasome 20S subunit alpha 8 (GeneID 143471)
  PSMA5; proteasome 20S subunit alpha 5 (GeneID 5686)
  PSMA1; proteasome 20S subunit alpha 1 (GeneID 5682)
  PSMA3; proteasome 20S subunit alpha 3 (GeneID 5684)
  PSMB6; proteasome 20S subunit beta 6 (GeneID 5694)
  PSMB7; proteasome 20S subunit beta 7 (GeneID 5695)
  PSMB3; proteasome 20S subunit beta 3 (GeneID 5691)
  PSMB2; proteasome 20S subunit beta 2 (GeneID 5690)
  PSMB5; proteasome 20S subunit beta 5 (GeneID 5693)
  PSMB1; proteasome 20S subunit beta 1 (GeneID 5689)
  PSMB4; proteasome 20S subunit beta 4 (GeneID 5692)
  PSMC2; proteasome 26S subunit, ATPase 2 (GeneID 5701)
  PSMC1; proteasome 26S subunit, ATPase 1 (GeneID 5700)
  PSMC4; proteasome 26S subunit, ATPase 4 (GeneID 5704)
  PSMC6; proteasome 26S subunit, ATPase 6 (GeneID 5706)
  PSMC3; proteasome 26S subunit, ATPase 3 (GeneID 5702)
  PSMC5; proteasome 26S subunit, ATPase 5 (GeneID 5705)
  PSMD2; proteasome 26S subunit, non-ATPase 2 (GeneID 5708)
  PSMD1; proteasome 26S subunit, non-ATPase 1 (GeneID 5707)
  PSMD3; proteasome 26S subunit, non-ATPase 3 (GeneID 5709)
  PSMD9; proteasome 26S subunit, non-ATPase 9 (GeneID 5715)
  PSMD12; proteasome 26S subunit, non-ATPase 12 (GeneID 5718)
  PSMD11; proteasome 26S subunit, non-ATPase 11 (GeneID 5717)
  PSMD6; proteasome 26S subunit, non-ATPase 6 (GeneID 9861)
  PSMD7; proteasome 26S subunit, non-ATPase 7 (GeneID 5713)
  PSMD13; proteasome 26S subunit, non-ATPase 13 (GeneID 5719)
  PSMD4; proteasome 26S subunit, non-ATPase 4 (GeneID 5710)
  PSMD14; proteasome 26S subunit, non-ATPase 14 (GeneID 10213)
  PSMD8; proteasome 26S subunit, non-ATPase 8 (GeneID 5714)
  ADRM1; adhesion regulating molecule 1 (GeneID 11047)
  SEM1; SEM1 26S proteasome complex subunit (GeneID 7979)

Network maps:
  Alzheimer disease (nt06460)
  Pathways of neurodegeneration (nt06466)

Pathways:
  Alzheimer disease (hsa05010)

Diseases:
  Alzheimer disease (H00056)

References:
  Thibaudeau TA et al. A common mechanism of proteasome impairment by neurodegenerative disease-associated oligomers. Nat Commun 9:1097 (2018) doi:10.1038/s41467-018-03509-0
  Smith DM. Could a Common Mechanism of Protein Degradation Impairment Underlie Many Neurodegenerative Diseases? J Exp Neurosci 12:1179069518794675 (2018) doi:10.1177/1179069518794675
  Tramutola A et al. It Is All about (U)biquitin: Role of Altered Ubiquitin-Proteasome System and UCHL1 in Alzheimer Disease. Oxid Med Cell Longev 2016:2756068 (2016) doi:10.1155/2016/2756068
